dTDP-4-dehydrorhamnose reductase (rfbD, b2040, UniProt P37760); also called dTDP-4-keto-L-rhamnose reductase, dTDP-6-deoxy-L-lyxo-4-hexulose reductase, dTDP-6-deoxy-L-mannose dehydrogenase, dTDP-L-rhamnose synthase

Organism: Escherichia coli K-12 MG1655
EC: 1.1.1.133
General function: Involved in dTDP-4-dehydrorhamnose reductase activity
Specific function: Catalyzes the reduction of dTDP-6-deoxy-L-lyxo-4- hexulose to yield dTDP-L-rhamnose. RmlD uses NADH and NADPH nearly equally well

Reactions
dTDP-4-dehydro-beta-L-rhamnose + NADPH + Hydrogen ion => NADP + Deoxythymidine diphosphate-L-rhamnose
dTDP-4-dehydro-beta-L-rhamnose + NADPH + Hydrogen ion => dTDP-6-deoxy-L-mannose + NADP
dTDP-4-dehydro-beta-L-rhamnose + NADH + Hydrogen ion => NADP + TDP-Rhamnose
NADP + Deoxythymidine diphosphate-L-rhamnose <=> Hydrogen ion + NADPH + dTDP-4-dehydro-6-deoxy-β-L-mannose

Metabolites
Deoxythymidine diphosphate-L-rhamnose; dTDP-4-Dehydro-6-deoxy-L-mannose; Hydrogen ion; NADH; NADP; NADPH; TDP-Rhamnose

Gene Ontology
Function: binding; catalytic activity; dTDP-4-dehydrorhamnose reductase activity; oxidoreductase activity; oxidoreductase activity, acting on CH-OH group of donors; oxidoreductase activity, acting on the CH-OH group of donors, NAD or NADP as acceptor
Process: carbohydrate metabolic process; cellular polysaccharide biosynthetic process; extracellular polysaccharide biosynthetic process; metabolic process; polysaccharide biosynthetic process; polysaccharide metabolic process; primary metabolic process

References
PMID 9278503, PMID 16738553, PMID 9097040, PMID 7517391